Possible Homo sapiens genes, matched automatically to the figure's text: APC, IFT20, VAMP7, ICAM1, STX16, CD80, CD86, ARL3, ARL13B, MAL, CD28, SNX4, VAMP3, UNC119, INF2, RAC1, CDC42, RAB29, RAB35, CCDC28B
Possible Mus musculus genes, matched automatically to the figure's text: Apc, Ift20, Vamp7, Stx16, Cd80, Cd86, Arl3, Arl13b, Mal, Cd28, Snx4, Vamp3, Unc119, Inf2, Rac1, Cdc42, Rab29, Rab35, Ccdc28b

Caption: Vesicular trafficking in the regulation of IS formation. Upon TCR stimulation, the T-cell receptor, as well as associated signaling molecules (e.g., LAT and Lck), are delivered to the IS via endosomal vesicles. The polarized trafficking of different molecules occurs through distinct trafficking routes within the “classical” recycling pathway regulated by the Rab5 and Rab11. TCR-polarized trafficking to the IS involves additional Rab GTPases, some components of the intraflagellar transport (IFT) system, and the ciliogenesis protein CCDC28B that is essential for WAS-dependent actin polymerization on TCR+ endosomes. Lck associates with Rab11+ endosomal compartments, and its transport to the IS and sorting to the cSMAC are regulated by the uncoordinated 119 protein (Unc119), the membrane protein MAL, and Rab11-FIP3. LAT trafficking to the IS occurs through the classical Rab5 and Rab11 route, where anterograde transport is specifically regulated by GMAP210, IFT20, and VAMP7 and retrograde transport by Rab6 and Syntaxin-16.
Paper: F-Actin Dynamics in the Regulation of Endosomal Recycling and Immune Synapse Assembly. Nagaja Capitani, et al. Front Cell Dev Biol. 2021;9:670882. PMC8265274, F3
Pathway figure: F-Actin Dynamics in the Regulation of Endosomal Recycling and Immune Synapse Assembly
